Transport systems of one family in the Transporter Classification Database (Viral Fusion Pores).

The Paramyxovirus (Class I) fusion (F) protein (545 aas)VirusProtein F of Paramyxovirus (Q5S8E4)
Substrates: molecule
Protein: Q5S8E4 - Fusion glycoprotein F0 - Paramyxovirus GonoGER85 - 1 TMS - Membrane / Single-pass type I membrane protein
PMIDs: 16328138

Fusion glycoprotein FO (Class I) (565 aas) (31% identical throughout its length with 1.H.2.1.1) (Lamb and Jardetzky 2007). Interacts with protein G and protein TM in J paramyxovirus to promote fusion (Li et al. 2015).
Example: Virus
Substrates: molecule
Protein: F (P04855) - Fusion glycoprotein F0 - Sendai virus (strain Z) (SeV) (Sendai virus (strain HVJ)) - 1 TMS - Virion membrane / Single-pass type I membrane protein

The respiratory syncytial virus (RSV) fusion (F) glycoprotein. The crystal strcuture is available (McLellan et al. 2013). The protein has at least 3 conformational states: pre-fusion native state, pre-hairpin intermediate state, and post-fusion hairpin state. During viral and plasma cell membrane fusion, the heptad repeat (HR) regions assume a trimer-of-hairpins structure, positioning the fusion peptide in close proximity to the C-terminal region of the ectodomain. The formation of this structure appears to drive apposition and subsequent fusion of viral and plasma cell membranes which leads to delivery of the nucleocapsid into the cytoplasm. Fusion is pH independent and occurs directly at the outer cell membrane. The trimer of F1-F2 (protein F) interacts with glycoprotein G at the virion surface. Upon binding of G to heparan sulfate, the hydrophobic fusion peptide is unmasked and interacts with the cellular membrane, inducing the fusion between host cell and virion membranes. RSV fusion protein is able to interact directly with heparan sulfate and therefore actively participates in virus attachment.
Example: F-glycoprotein of respiatory syncytial virus [Viruses]
Substrates: molecule
Protein: F (P03420) - Fusion glycoprotein F0 - Human respiratory syncytial virus A (strain A2) - 4 TMS - Virion membrane / Single-pass type I membrane protein
Structures: 3IXT, 3KPE, 3O41, 3O45, 3RKI, 3RRR, 3RRT, 4CCF, 4JHW, 4MMQ, 4MMR, 4MMS, 4MMT, 4MMU, 4MMV, 4ZYP, 5C69, 5C6B, 5EA3, 5EA4, 5EA5, 5EA6, 5EA7, 5EA8, 5J3D, 5K6B, 5K6C, 5K6F, 5K6G, 5K6H, 5K6I, 5KWW, 5TOJ, 5TOK, 5TPN, 5U68, 5UDC, 5W23, 6APB, 6APD, 6CXC, 6DC3, 6DC5, 6EAD, 6EAE, 6EAF, 6EAG, 6EAH, 6EAI, 6EAJ, 6EAK, 6EAL, 6EAM, 6EAN, 6NTX, 6OE4, 6OE5, 6OJ7, 6OUS, 6VKC, 6VKD, 6VKE

The fusion glycoprotein F0 of 94 aas
Example: F0 of Newcastle Disease Virus [Viruses]
Substrates: molecule
Protein: B0FL97 - Fusion glycoprotein F0 - Newcastle disease virus - Virion membrane / Single-pass type I membrane protein

Fusion glycoprotein F0 of 550 aas
Example: Fusion glycoprotein of Measles virus [Viruses]
Substrates: molecule
Protein: Q9QEW7 - Fusion glycoprotein F0 - Measles virus - 1 TMS - Virion membrane / Single-pass type I membrane protein

Fusion glycoprotein of 529 aas (Apellániz et al. 2014). Loosely associated fusion peptide and TMS helices generate significant negative Gaussian curvature to membranes that possess spontaneous positive curvature, consistent with fusion peptide-TMS assembly facilitating the transition of the membrane from hemifusion intermediates to the fusion pore (Yao et al. 2016).
Example: Fusion protein of influenza virus 5 (PIV5) [Viruses (Orthomyxoviridae)]
Substrates: molecule
Protein: W5QKP1 - Fusion glycoprotein F0 - Parainfluenza virus 5 - 4 TMS - Virion membrane / Single-pass type I membrane protein

Fusion glycoprotein F0 of 546 aas and 2 TMSs (N- and C-terminal) (Apellániz et al. 2014). The unique endocytic trafficking pathway of Hendra virus F protein is required for proper viral assembly and particle release (Cifuentes-Muñoz et al. 2017).
Example: F0 of Hendra virus [Viruses (Paramyxoviridae)]
Substrates: molecule
Protein: G5CPY6 - Fusion glycoprotein F0 - Hendra virus - 2 TMS - Virion membrane / Single-pass type I membrane protein

Fusion glycoprotein, F, of 111 aas and 1 C-terminal TMS as well as two small peaks of moderate hydrophobicity in the N-terminal and central regions of the protein. The trimeric fusion, F, glycoproteins of morbilliviruses are activated by furin cleavage of the precursor F0 into the F1 and F2 subunits, and an additional membrane-proximal cleavage occurs and modulates F protein function (von Messling et al. 2004).
Example: Fusion GP of Canine morbillivirus
Substrates: molecule
Protein: O92765 - Fusion glycoprotein F0 - Canine morbillivirus - 1 TMS - Host cell membrane / Single-pass membrane protein

The fusion (F) protein (602 aas and 3 very hydrophobic TMSs, one N-terminal, one at residue 120 and one C-terminal, plus 5 moderately hydrophobic peaks at residies 240 - 470, of the zoonotic Nipah virus, that together with the G (glyco)-protein (546 aas and 1 N-terminal TMS; Q9IH62) are essential for viral entry into human and animal cells (Coropceanu et al. 2022).
Example: F-protein of Nepah virus
Proteins: F (Q9IH63) - Fusion glycoprotein F0 - Nipah virus - 1 TMS - Virion membrane / Single-pass type I membrane protein; G (Q9IH62) - Glycoprotein G - Nipah virus

Substrates: molecule

Baseplate J/gp47 family protein of 374 aa
Example: Gp47 family protein of Providencia stuartii
Protein: WP_150375648.1 - baseplate J/gp47 family protein - Providencia stuartii

Together, these records describe The Viral Pore-forming Membrane Fusion Protein-2 (VMFP2) Family (TC 1.G.2).